KCNJ10: innate immunity interactions
Curated in InnateDB. Organism: Homo sapiens.

SNTA1 physically interacts with KCNJ10 (physical interaction). peptide array, PMID 15123239; unspecified method, PMID 15123239